Compound: (+)-Norephedrine
KEGG compound C02343
Also called: d-Norephedrine; Norephedrine

## Properties
Formula: C9H13NO
Exact mass: 151.0997
Mol weight: 151.21

## Classification
Narcotics and psychotropics in Japan [br08308.html] > Stimulants by Control Act Article 2 Appended Table and Cabinet Order

## Cross-references
CAS: 37577-28-9
PubChem: 5392
ChEBI: 36
NIKKAJI: J81.939E
